Organism: Homo sapiens
Source: connectomeDB2020, role

Members (826):
2, A2M, AANAT, ACE, ADAM10, ADAM11, ADAM12, ADAM15, ADAM17, ADAM2, ADAM23, ADAM28, ADAM29, ADAM7, ADAM9, ADCYAP1, ADGRB1, ADGRE5, ADIPOQ, ADM, ADM2, AFDN, AGRN, AGRP, AGT, AHSG, ALB, ALCAM, ALKAL1, ALKAL2, AMBN, AMELX, AMELY, AMH, ANG, ANGPT1, ANGPT2, ANGPT4, ANGPTL1, ANGPTL2, ANGPTL3, ANOS1, ANPEP, ANXA1, ANXA2, APELA, APLN, APOB, APOD, APOE
APP, AREG, ARF1, ARTN, ASIP, AVP, AZGP1, B2M, BAG6, BDNF, BGN, BMP10, BMP15, BMP2, BMP3, BMP4, BMP5, BMP6, BMP7, BMP8A, BSG, BST2, BTC, BTLA, C1QA, C1QB, C1QTNF1, C3, C4A, C4B, C4BPA, C5, CADM1, CADM3, CALCA, CALCB, CALR, CAMP, CCK, CCL1, CCL11, CCL13, CCL14, CCL15, CCL16, CCL17, CCL18, CCL19, CCL2, CCL20
CCL21, CCL22, CCL23, CCL24, CCL25, CCL26, CCL27, CCL28, CCL3, CCL3L1, CCL4, CCL4L1, CCL5, CCL7, CCL8, CCN1, CCN2, CCN3, CCN4, CD14, CD160, CD177, CD1D, CD2, CD200, CD200R1, CD209, CD22, CD226, CD24, CD244, CD274, CD28, CD34, CD38, CD40LG, CD44, CD47, CD48, CD52, CD55, CD58, CD59, CD5L, CD6, CD70, CD80, CD84, CD86, CD9
CD96, CD99, CDH1, CEACAM1, CEACAM5, CEACAM6, CEACAM8, CEL, CFH, CFP, CGA, CGB8, CGN, CHAD, CIRBP, CLCF1, CLEC11A, CLEC2A, CLEC2B, CLEC2D, CLEC4G, CNTF, CNTN1, CNTN2, CNTN4, CNTN6, COL11A1, COL14A1, COL18A1, COL1A1, COL1A2, COL2A1, COL3A1, COL4A1, COL4A2, COL4A3, COL4A5, COL4A6, COL5A1, COL5A2, COL5A3, COL8A1, COL9A1, COL9A2, COL9A3, COLQ, COMP, CORT, CP, CPAMD8
CRH, CRIPTO, CRLF1, CRP, CRTAM, CSF1, CSF2, CSF3, CSH1, CTF1, CTHRC1, CX3CL1, CXADR, CXCL1, CXCL10, CXCL11, CXCL12, CXCL13, CXCL14, CXCL16, CXCL17, CXCL2, CXCL3, CXCL5, CXCL6, CXCL8, CXCL9, CYTL1, DAG1, DCN, DEFB1, DEFB103B, DEFB106B, DEFB4A, DHH, DKK1, DKK2, DKK4, DLK1, DLK2, DLL1, DLL3, DLL4, DNAJB11, DSC1, DSC2, DSC3, DSG1, DSG2, DSPP
EBI3, ECM1, EDA, EDIL3, EDN1, EDN2, EDN3, EFEMP1, EFNA1, EFNA2, EFNA3, EFNA4, EFNA5, EFNB1, EFNB2, EFNB3, EGF, ENAM, ENHO, EPCAM, EPGN, EPHA4, EPO, EREG, F10, F11, F11R, F12, F13A1, F2, F7, F8, F9, FAM3C, FAM3D, FASLG, FAT4, FBLN1, FBN1, FCER2, FCN2, FGA, FGB, FGF1, FGF10, FGF13, FGF16, FGF17, FGF18, FGF19
FGF2, FGF20, FGF21, FGF22, FGF23, FGF3, FGF4, FGF5, FGF6, FGF7, FGF8, FGF9, FGG, FGL1, FLT3LG, FN1, FNDC5, FSHB, FSTL1, FZD8, GAL, GALP, GAS6, GAST, GCG, GDF1, GDF11, GDF15, GDF2, GDF3, GDF5, GDF6, GDF7, GDF9, GDNF, GH1, GH2, GHRH, GHRL, GIP, GLG1, GNAI2, GNAS, GNRH1, GNRH2, GPC3, GPHA2, GPHB5, GPI, GREM1
GRN, GRP, GUCA2A, GUCA2B, GZMB, HAS2, HAVCR1, HBEGF, HCRT, HEBP1, HGF, HHLA2, HLA-A, HLA-B, HLA-C, HLA-E, HLA-F, HLA-G, HMGB1, HP, HRAS, HRG, HSP90AA1, HSPG2, IAPP, ICAM1, ICAM2, ICAM3, ICAM4, ICAM5, ICOS, ICOSLG, IFNA10, IFNA13, IFNA14, IFNA16, IFNA17, IFNA2, IFNA21, IFNA4, IFNA5, IFNA6, IFNA7, IFNA8, IFNB1, IFNE, IFNG, IFNK, IFNL1, IFNL2
IFNL3, IFNL4, IFNW1, IGF1, IGF2, IGFBP4, IGFL1, IGFL2, IGFL3, IGSF11, IHH, IL10, IL11, IL12A, IL12B, IL13, IL15, IL16, IL17A, IL17B, IL17C, IL17F, IL18, IL19, IL1A, IL1B, IL1F10, IL1RAPL1, IL1RN, IL2, IL20, IL21, IL22, IL23A, IL24, IL25, IL26, IL27, IL3, IL31, IL32, IL33, IL34, IL36A, IL36RN, IL4, IL5, IL6, IL7, IL9
INHA, INHBA, INHBB, INHBC, INS, INSL3, INSL5, ITGAV, ITGB2, JAG1, JAG2, JAM2, JAM3, JAML, KIR3DS1, KISS1, KITLG, KLRB1, KLRF1, KMT2E, KNG1, L1CAM, LACRT, LAMA1, LAMA2, LAMA3, LAMA5, LAMB1, LAMB2, LAMC2, LCN1, LCN2, LEAP2, LEFTY2, LEP, LGALS1, LGALS3, LGALS3BP, LGALS9, LGI1, LGI2, LGI3, LGI4, LHB, LIF, LILRB4, LIN7C, LIPC, LIPH, LPA
LPL, LRFN3, LRFN5, LRPAP1, LRRC4B, LTA, LTB, LTBP1, LTBP3, LTF, LY86, LY9, MADCAM1, MATN1, MBL2, MCAM, MDK, MELTF, MEPE, MFGE8, MFNG, MIA, MICA, MICB, MIF, MLN, MMP1, MMP12, MMP13, MMP2, MMP7, MMP9, MMRN2, MRC1, MSMP, MST1, MSTN, MUC1, MUC2, MUC7, MYL9, MYOC, NAMPT, NCAM1, NCR3LG1, NDP, NECTIN1, NECTIN2, NECTIN3, NECTIN4
NELL2, NGF, NID1, NID2, NLGN1, NLGN2, NLGN3, NLGN4X, NMB, NMS, NMU, NODAL, NPB, NPFF, NPNT, NPPA, NPPB, NPPC, NPS, NPVF, NPW, NPY, NRG1, NRG2, NRG3, NRG4, NRTN, NTF3, NTF4, NTN1, NTN3, NTN4, NTNG1, NTNG2, NTRK3, NTS, NXPH1, NXPH2, NXPH3, OMG, ORM1, OSM, OSTN, OXT, PCNA, PCSK9, PDCD1LG2, PDGFA, PDGFB, PDGFC
PDGFD, PDPN, PDYN, PECAM1, PENK, PF4, PF4V1, PGF, PGLYRP1, PIP, PLA2G10, PLA2G2A, PLAT, PLAU, PLG, PLTP, PMCH, PNOC, PODXL, PODXL2, POMC, POSTN, PPBP, PPY, PRG4, PRL, PRLH, PRND, PROC, PROK1, PROK2, PROS1, PSAP, PSEN1, PSPN, PTDSS1, PTGS2, PTH, PTH2, PTHLH, PTMA, PTN, PTPRC, PTPRK, PTPRM, PTPRZ1, PVR, PYY, QRFP, RAET1E
RAET1G, RAET1L, RARRES2, RBP3, RBP4, RELN, REN, RGMA, RGMB, RLN1, RLN2, RLN3, RNASE2, ROBO1, ROBO2, RPH3A, RPS19, RSPO1, RSPO2, RSPO3, RSPO4, RTN4, S100A8, S100A9, SAA1, SCGB1A1, SCGB3A1, SCGB3A2, SCT, SDC2, SECTM1, SELE, SELPLG, SEMA3A, SEMA3B, SEMA3C, SEMA3D, SEMA3E, SEMA3F, SEMA3G, SEMA4A, SEMA4B, SEMA4C, SEMA4D, SEMA4G, SEMA5A, SEMA6A, SEMA6B, SEMA6D, SEMA7A
SERPINA1, SERPINC1, SERPINE1, SERPINE2, SERPINF1, SERPING1, SERTAD1, SFRP1, SFRP2, SFTPA1, SFTPA2, SFTPD, SHANK1, SHH, SIGLEC1, SIRPA, SIRPB2, SIRPG, SLAMF1, SLAMF6, SLAMF7, SLIT1, SLIT2, SLIT3, SLITRK1, SLITRK2, SLITRK3, SLITRK5, SLITRK6, SLPI, SLURP1, SNCA, SOST, SOSTDC1, SPINK1, SPN, SPON1, SPON2, SPP1, SPX, SST, ST6GAL1, TAC1, TAC3, TAC4, TAFA4, TCN1, TCTN1, TF, TFF2
TFF3, TFPI, TG, TGFA, TGFB1, TGFB2, TGFB3, TGM2, THBS1, THBS2, THPO, TIGIT, TIMD4, TIMP1, TIMP2, TIMP3, TNC, TNF, TNFRSF14, TNFSF10, TNFSF11, TNFSF12, TNFSF13, TNFSF13B, TNFSF14, TNFSF15, TNFSF18, TNFSF4, TNFSF8, TNFSF9, TOR2A, TRH, TSHB, TSLP, UCN, UCN2, UCN3, ULBP1, ULBP2, ULBP3, UTS2, UTS2B, VASP, VCAM1, VCAN, VEGFA, VEGFB, VEGFC, VEGFD, VIM
VIP, VTN, VWF, WNT1, WNT10A, WNT10B, WNT11, WNT16, WNT2, WNT2B, WNT3, WNT3A, WNT4, WNT5A, WNT5B, WNT6, WNT7A, WNT7B, WNT8A, WNT9A, WNT9B, XCL1, XCL2, YBX1, ZG16B, ZP3

Category: ligand